Pathway figure: Orchestrated signaling by PI3KA and PTEN at the membrane interface
Paper: The orchestrated signaling by PI3Kα and PTEN at the membrane interface. Danai Maria Kotzampasi, et al. Comput Struct Biotechnol J. 2022;20:5607-5621. PMC9578963, F1
Possible Homo sapiens genes, matched automatically to the figure's text: PI3, SNX27, MAP4, PTEN, MDM2, BAD, TSC2, TSC1, RHEB, PDK1
Possible Mus musculus genes, matched automatically to the figure's text: Mp, Snx27, Map4, Pten, ras, Mdm2, Bad, Tsc2, Tsc1, Rheb, Pdk1

Caption: PTEN/PI3Kα/Akt pathway at the plasma membrane and at the endosomes. PI3Kα binds to the activated receptor and is anchored by RAS on the membrane in order to convert PI(4,5)P2 to PI(3,4,5)P3 on the PM. PI(3,4,5)P3 activates the kinases PDK1 and Akt. Akt gets phosphorylated and activated by both PDK1 and mTORC2. Akt promotes cell survival, growth and proliferation through important downstream targets including MDM2, BAD, FOXO and GSK3 as well as protein synthesis by inhibiting TSC1/2, enabling the GTPase Rheb to activate mTORC1 which subsequently phosphorylates 4EBPs proteins , , . The negative regulator of this pathway, PTEN, antagonizes PI3Kα performing the reverse reaction. Recruitment of PI3Ks and phosphatases at the plasma membrane and at the endosomal membranes is responsible for regulating endocytic transport of growth factor receptors, thus affecting receptor fate and downstream signaling.
